MNXR102590: Phosphatidylglycerol synthase (n-C14:0)

Reaction: CMP (MNXM1103302) + Phosphatidylglycerophosphate (ditetradecanoyl, n-C14:0) (MNXM5272) = sn-glycerol 3-phosphate (MNXM66) + CDP-1,2-ditetradecanoylglycerol (MNXM736328)
Mass and charge balanced.

The same reaction in each source database:
- BiGG PGSA140 (Phosphatidylglycerol synthase (n-C14:0)): CMP C9H12N3O8P + H+ + Phosphatidylglycerophosphate (ditetradecanoyl, n-C14:0) = CDP-1,2-ditetradecanoylglycerol + Glycerol 3-phosphate
- VMH PGSA140: CDP-1,2-ditetradecanoylglycerol + Glycerol 3-phosphate => h + CMP + Phosphatidylglycerophosphate (ditetradecanoyl, n-C14:0)
